L-5-N-hydroxyglutamine (cpd31598) in ModelSEED biochemistry

formula C5H10N2O4, charge 0, mass 162.145; SMILES [NH3+][C@@H](CCC(=O)NO)C(=O)[O-]; InChIKey YVGZXTQJQNXIAU-VKHMYHEASA-N

Synonyms: (2S)-2-azaniumyl-5-(hydroxyamino)-5-oxopentanoate; L-glutamate gamma-monohydroxamate; L-glutamic acid gamma-monohydroxamate; L-glutamine hydroxamate

MetaCyc CPD-18648; ChEBI 85433

Formed in:
- ATP + L-Glutamate + Hydroxylamine => ADP + Phosphate + L-5-N-hydroxyglutamine (rxn52157)
Consumed in:
- H2O + L-5-N-hydroxyglutamine <=> L-Glutamate + H+ + Hydroxylamine (rxn60321)